Muscle atrophy and hypertrophy: implications in health and disease
Mechanisms of muscle atrophy and hypertrophy: implications in health and disease. Roberta Sartori, et al. Nat Commun. 2021;12:330. PMC7803748, F4

IKK phosphorylates the inhibitory of NF-kB, named IkB, that undergoes proteasomal-dependent degradation leading to NF-kB release and nuclear translocation. IKK activation leads also to inhibition of the insulin pathway by blocking IRS1. Tweak, another member of TNF family, binds to the receptor, named Fn14, which upon activation recruits proteins such as TRAF6 to induce NF-kB as well as FoxO activation.

Automatic matches of the figure's words to Homo sapiens gene names (unchecked): IRS1, TRAF2, TRADD, TRAF6
